Enzyme: glucose-1-phosphate guanylyltransferase
EC 2.7.7.34
Class: Transferases > Transferring phosphorus-containing groups > Nucleotidyltransferases
Systematic name: GTP:alpha-D-glucose-1-phosphate guanylyltransferase
Also called: GDP glucose pyrophosphorylase; guanosine diphosphoglucose pyrophosphorylase

Reaction:
  GTP + alpha-D-glucose 1-phosphate = diphosphate + GDP-glucose

Reactions in KEGG:
  GTP + D-Glucose 1-phosphate <=> Diphosphate + GDP-glucose (R00954)

Substrates:
  GTP; alpha-D-glucose 1-phosphate

Products:
  diphosphate; GDP-glucose

Pathways:
  Starch and sucrose metabolism (map00500)
  Amino sugar and nucleotide sugar metabolism (map00520)
  Metabolic pathways (map01100)

Comment:
  Also acts, more slowly, on D-mannose 1-phosphate.

History:
  EC 2.7.7.34 created 1972

References:
  Danishefsky I and Heritier-Watkins O. Nucleoside diphosphate glucose pyrophosphorylases in mast cell tumors. Biochim Biophys Acta 139:349-57 (1967) PMID:6034677
